A pathway in Homo sapiens.

Steps of the pathway (the order is not curated; it follows the arrows of the diagram):
1. Adaptor modifies Class 1 catalytic; Class 1 regulatory; Class 2; Class 3; PI3K (PIK3CA, PIK3CB, PIK3CG, PIK3CD, PIK3R1, PIK3R2, PIK3R3, PIK3R4, PIK3R5, PIK3R6, PIK3C2A, PIK3C2B, PIK3C2G)
2. PDK1 leads to (AKT1, AKT2, AKT3)
3. (AKT1, AKT2, AKT3) leads to (AKT1, AKT2, AKT3)
4. (AKT1, AKT2, AKT3) inhibits (TSC1, TSC2)
5. (AKT1, AKT2, AKT3) leads to FOXO1
6. (AKT1, AKT2, AKT3) leads to PARP1 [nucleus]
7. (TSC1, TSC2) inhibits RPTOR:MTOR:MLST8 complex
8. (PARP1, PARP2, PARP3) is converted to PHLPP1
9. PHLPP1 inhibits (AKT1, AKT2, AKT3)
10. SIRT1 [nucleus] leads to (AKT1, AKT2, AKT3)
11. PARP2 [nucleus] <-> Class 1 catalytic; Class 1 regulatory; Class 2; Class 3; PI3K (PIK3CA, PIK3CB, PIK3CG, PIK3CD, PIK3R1, PIK3R2, PIK3R3, PIK3R4, PIK3R5, PIK3R6, PIK3C2A, PIK3C2B, PIK3C2G) (dashed line)
12. PARP3 [nucleus] leads to GSK3B
13. GSK3B inhibits RICTOR:MAPKAP1:MLST8:MTOR complex
14. RICTOR:MAPKAP1:MLST8:MTOR complex leads to (AKT1, AKT2, AKT3)
15. SIRT1 [nucleus] leads to (TSC1, TSC2)
16. SIRT1 [nucleus] <-> PARP1 [nucleus]
17. PARP1 [nucleus] leads to GSK3B
18. PARP1 [nucleus] leads to AKT; NEMO (AKT1:AKT2:AKT3:IKBKG:MTOR:ATM complex)
19. PARP1 [nucleus] leads to ATP [nucleus]
20. PARP1 [nucleus] leads to FOXO1 [nucleus]
21. AKT; NEMO (AKT1:AKT2:AKT3:IKBKG:MTOR:ATM complex) leads to (AKT1, AKT2, AKT3)
22. ATP [nucleus] inhibits LKB1 (STK11)
23. LKB1 (STK11) leads to AMPK
24. LKB1 (STK11) leads to (TSC1, TSC2)
25. FOXO1 [nucleus] -> p27Kip [nucleus] (transcription/translation)

Gene products (34): GSK3B, PHLPP1, PDK1, STK11, TSC1, FOXO1, SIRT1, PARP1, PARP2, PARP3, TSC2, PIK3CA, PIK3CB, PIK3CG, PIK3CD, PIK3R1, PIK3R2, PIK3R3, PIK3R4, PIK3R5, PIK3R6, PIK3C2A, PIK3C2B, PIK3C2G, RPTOR, MTOR, MLST8, RICTOR, MAPKAP1, AKT1, AKT2, AKT3, IKBKG, ATM

Small molecules: ATP (ChEBI 15422)

Pathway name: AKT signaling and ARTD family members
Homo sapiens pathway, WikiPathways WP5531
Classified as: signaling pathway

There are only a few conflicting findings regarding the regulation of ARTD family members by AKT signaling. In one type of astrocyte, seizure induction increased both PARP1 levels and enzymatic activity, whereas in another type, seizures resulted in a decrease in PARP1 and its activity. In both scenarios, inhibiting AKT signaling reduced PARP1 protein levels and activity. This suggests that AKT may play a role in promoting PARP1 expression and signaling.

Inspired by figure 5 in Boehi et al. (2021).

Linked pathways: NF-kB; JAK/STAT; Wnt/Beta-catenin; MAPK; AKT
Diagram labels: Legend; ARTD family members and signaling pathways; AKT; mTORC1; mTORC2; Nucleus; Signalosome
References:
- Boehi F et al. (2021) Interplay between ADP-ribosyltransferases and essential cell signaling pathways controls cellular responses. Cell Discov. PMID 34725336